Pathway figure: Metabolic Effect of an Oriental Herbal Medicine on Obesity and Its Comorbidities with Transcriptional Responses in Diet-Induced Obese Mice
Paper: Metabolic Effect of an Oriental Herbal Medicine on Obesity and Its Comorbidities with Transcriptional Responses in Diet-Induced Obese Mice. Ji-Young Choi, et al. Int J Mol Sci. 2017 Apr;18(4):747. PMC5412332, Figure 8

Caption: (A,B) Top three significant networks; (C) Significant canonical pathways; (D) Transcriptional patterns related to the leukocyte extravasation signaling; (E) A heat map of the genes related to leukocyte extravasation signaling in the epididymal white adipose tissue (eWAT) of Taeeumjowuitang (TJ)-treated mice versus high-fat diet (HFD)-fed mice. The significant networks and pathways were identified by downregulated differentially expressed genes (DEGs) in the eWAT of TJ versus HFD, using Ingenuity Pathway Analysis (IPA). A red-green color scale depicts normalized expression levels (based on Z-scores) in FPKM values. The lines between genes represent known interactions (solid lines represent direct interactions; dashed lines represent indirect interactions). White objects denote measured genes with no significant change, red shading denotes upregulation, and green shading downregulation in expression relative to the HFD. The darker the color, either red or green, the higher the fold change.
